Organism: Homo sapiens

Components:
CBX7 (Chromobox protein homolog 7, UniProt O95931)
PCGF2 (Polycomb group RING finger protein 2, UniProt P35227)
PHC1 (Polyhomeotic-like protein 1, UniProt P78364)
RING1 (E3 ubiquitin-protein ligase RING1, UniProt Q06587)

EC: 2.3.2.27
Evidence: biological system reconstruction evidence based on inference from background scientific knowledge used in manual assertion (ECO:0005547)
References: PMID 28087428, PMID 33202645, PMID 34009336, PMID 34680880, PMID 34659360

Complex: Polycomb repressive complex 1, RING1-PCGF2-CBX7-PHC1 variant
Complex Portal accession: CPX-2600
Also called: RING1A-PCGF2-CBX7-PHC1 complex; cPRC1.2 complex; Canonical PRC1 complex

E3 ubiquitin-protein ligase that acts as a transcriptional repressor by mediating the monoubiquitination of Lys-119 of histone H2A, compacting chromatin, stalling RNA polymerase II and transcriptionally silencing genes. CBX7 plays a role in stem cell self-renewal.

Properties: The RING1 and PCGF component associate through extensive contacts between partially hydrophilic surfaces of their RING fingers, forming a heterodimeric RING ubiquitin ligase. The Ub-like motif in RING1 binds the CBX protein. Ub-like motifs of PCGF2/4 proteins bind PHC family members. PRC1 aggregates may form in a cooperativity-driven, hierarchical manner, for example through heterodimerization of RING1-RING2. MBT domain (IPR004092) proteins are often found associated with these complexes.

Gene Ontology: chromatin (GO:0000785); heterochromatin formation (GO:0031507); PRC1 complex (GO:0035102); negative regulation of DNA-templated transcription (GO:0045892); histone ubiquitin ligase activity (H2A-K119 specific) (GO:0140862)